RLC (nonmuscle) (mysoin light chains, regulatory non muscle)
Signalling relations curated in SPIKE. Organism: Homo sapiens.
MLC of myosin II, regulatory light chains expressed in non-muscle tissue

Family with members: MYL12A, MYL5, MYL10, MYL12B, MYL7
Upstream: myosin phosphatase inhibits (-) RLC (nonmuscle) by dephosphorylation, acting on MYL12A [Ito 2004, PMID 15124925]
Upstream: DAPK3 activates (+) RLC (nonmuscle) by phosphorylation, acting on MYL12A. Ser 19 and Thr20 [Komatsu 2004, PMID 15096528] [Murata-Hori 1999, PMID 10356987] [Murata-Hori 2001, PMID 11781833]
Upstream: DAPK1 activates (+) RLC (nonmuscle) by phosphorylation, acting on MYL12A [Bialik 2004, PMID 15002035] [Jin 2001, PMID 11485996] [Kuo 2003, PMID 14600263]
Upstream: ROCK1 activates (+) RLC (nonmuscle) by phosphorylation, acting on MYL12A [Sebbagh 2001, PMID 11283607] [Amano 1996, PMID 8702756]
Downstream: RLC (nonmuscle) activates (+) myosin II, acting on MYL6. phosphorylation of RLC on Ser19, Thr18 promotes actin-activated ATPase of myosin, and myosin II filament assembly [Bresnick 1999, PMID 10047526]